Relations of Homo sapiens 4-methylpentanal in Recon X, through Pathway Commons
The pairs below are inferred automatically from reactions and complexes. Any citations are for those, not for the pair itself.

4-methylpentanal is produced from cholesterol [PMID 16232916].